stmn2b (ZFIN:ZDB-GENE-050522-207)
GO-CAM causal activity model. Organism: Danio rerio.

Annotated activities:
- stmn2b acts causally upstream of or within nervous system development [genetic interaction: PMID 20621975]